MNXR131660: S-methyl-5'-thioadenosine phosphorylase

Reaction: 5-(methylsulfanyl)-alpha-D-ribose 1-phosphate + 1-Deazaadenine = 5'-Deoxy-5'-(methylthio)-1-deazaadenosine + phosphate
Not balanced or not checked.
Compounds:
- 5-(methylsulfanyl)-alpha-D-ribose 1-phosphate (MNXM1363840; chebi:58533), C6H11O7PS, charge -2, SMILES CSC[C@H]1O[C@H](OP(=O)([O-])[O-])[C@H](O)[C@@H]1O
- 1-Deazaadenine (MNXM165480; sabiorkM:28237), C6H6N4, charge 0, SMILES NC1=C2N=CNC2=NC=C1
- 5'-Deoxy-5'-(methylthio)-1-deazaadenosine (MNXM166490; sabiorkM:28238)
- phosphate (MNXM9; chebi:43474), HO4P, charge -2, SMILES [H]OP(=O)([O-])[O-]
EC numbers: 2.4.2.28 (S-methyl-5'-thioadenosine phosphorylase)

The same reaction in each source database:
- SABIO-RK 12992: 5-Methylthio-D-ribose 1-phosphate + 1-Deazaadenine = Phosphate + 5'-Deoxy-5'-(methylthio)-1-deazaadenosine
